Caption: 12/15Lipoxygenase catalyzes conversion of arachidonic acid to 12-hydroxyeicosatetranoic acid (12-HETE) and 15-hydroxyeicosatetranoic acid (15-HETE). 12/15-lipoxygenase can also catalyze conversion of other fatty acids such as linoleic acid, which it metabolizes to 13-hydroperoxyoctadecadienoic acid (13-HPODE).
Paper: The 12/15Lipoxygenase as an emerging therapeutic target for Alzheimer's disease. Yash B. Joshi, et al. Trends Pharmacol Sci. ;36(3):181-186. PMC4355395, F3
Pathway figure: The 12/15Lipoxygenase as an emerging therapeutic target for Alzheimer's disease
